Possible Homo sapiens genes, matched automatically to the figure's text: GRM1, PICK1, GRIP1, ZHX2, ARAF, BRAF, RAF1, PRRT2, PRKCA, PRKCB, PRKCD, PRKCE, PRKCG, PRKCH, PRKCI, PRKCQ, PRKCZ, PRKD3, EPHB2, MAPK1, MAPK3, F5, PC

Caption: Molecular cascade illustrating the involvement of GluD2 or GluRδ2 in synaptic plasticity, development and maintenance of PF-PC synapses. Black arrows indicate pathways involved in mGluR1 mediated LTD induction through GluRδ2/PKC pathway. The grey arrow represents the direct or indirect inhibition of PC-CF synapse by mGluR1-mediated PKC/ERK pathway. The dotted arrow represents the involvement of the tripartile complex in synapse formation, maintenance, and plasticity.?? - mechanism that remain unclear
Paper: Lurcher Mouse as a Model of Cerebellar Syndromes. Nilpawan Roy Choudhury, et al. Cerebellum. 2025 Feb 28;24(2). PMC11868327, F1
Pathway figure: Molecular cascade illustrating the involvement of GluD2 or GluRD2 in synaptic plasticity, development and maintenance of PF-PC synapses
